Ortholog: cysteine protease IpaJ
KEGG ortholog K23832
Symbol: ipaJ
EC: 3.4.22.-

[Pathways]
* Shigellosis (map05131)

[Networks]
* Shigella (nt06182)
* CGAS-STING signaling (nt06520)
* Shigella IpaJ to cGAS-STING signaling pathway (N00946)

[References]
* Burnaevskiy N et al. Proteolytic elimination of N-myristoyl modifications by the Shigella virulence factor IpaJ. Nature 496:106-9 (2013) doi:10.1038/nature12004
